7,8-dihydrobiopterin
Mus musculus, Comparative Toxicogenomics Database, MeSH C017226

Interactions in context:
- EPO protein inhibits the reaction [[GCH1 gene mutant form results in increased oxidation of sapropterin] which results in increased chemical synthesis of 7,8-dihydrobiopterin] (PMID 25490417)
- EPO protein inhibits the reaction [HPH1 gene mutant form results in increased abundance of 7,8-dihydrobiopterin] (PMID 25041251)
- GCH1 gene mutant form results in increased abundance of 7,8-dihydrobiopterin (PMID 25490417)
- [GCH1 gene mutant form results in increased oxidation of sapropterin] which results in increased chemical synthesis of 7,8-dihydrobiopterin (PMID 25490417)
- HPH1 gene mutant form results in increased abundance of 7,8-dihydrobiopterin (PMID 25041251)
